# MFS transporter, TsgA protein
KEGG ortholog K06141
Symbol: tsgA, gutS

## Functional classification
* KEGG Orthology (KO) > Brite Hierarchies > Protein families: signaling and cellular processes > Transporters
* Transporters > Major facilitator superfamily (MFS) > Unknown transporters > Others

## Genes in model organisms
* Escherichia coli K-12 MG1655: tsgA

## Cross-references
* COG: COG0477
* TC: 2.A.1
